A KEGG ortholog group

This ortholog is pH-response regulator protein.
KEGG ortholog K28909
Symbol: RIM21, PALH, DFG16
